All for One and One for All on the Tick-Host Battlefield
All for One and One for All on the Tick-Host Battlefield. Jindřich Chmelař, et al. Trends Parasitol. ;32(5):368-377. PMC4851932, Figure 1

Different members of different tick protein families target the same host immune function, or the same protein targets different modules of the host immune response. (A) By inhibiting different immune cell-derived proteases with specific inhibitors, Ixodes spp. ticks can block multiple defense mechanisms. The anti-inflammatory serpin IRS-2 (Ixodes ricinus serpin-2) inhibits mast cell chymase and neutrophil cathepsin G. Both proteases are known to be involved in promoting inflammation. The second of the three major neutrophil serine proteases involved in inflammatory responses, elastase, is inhibited by another serpin, Iris (Ixodes ricinus immunosuppressor). Sialostatin L and L2 are inhibitors of the intracellular cysteine proteases cathepsin L and cathepsin S that contribute to NLRP3 inflammasome activation and the production of the pro-inflammatory cytokines interleukin-1β (IL-1β) and IL-18 in macrophages and dendritic cells (DCs). (B) The cystatin from Ixodes scapularis, sialostatin L, was shown to inhibit production of proinflammatory cytokines from DCs, the proliferation of T cells, and the production of IL-9 from Th9 cells and mast cells. Another member of an I. scapularis protein family, Salp (Salivary protein) 15, inhibited proliferation of T cells and the production of pro-inflammatory cytokines from DCs. Finally, the tick salivary serpin Iris also inhibited T cell proliferation. (C) Redundant inhibition of different modules of the interferon-β (IFN-β) signaling pathway by two members of the same multigenic family. Sialostatin L, unlike sialostatin L2, inhibits IFN-β production by DCs. Sialostatin L2, however, inhibits the phosphorylation of STAT-3 in the JAK/STAT signaling pathway and subsequent expression of several genes downstream from IFN-β-dependent DC activation.

Automatic matches of the figure's words to Homo sapiens gene names (unchecked): STAT5B, IL9, STAT2, STAT3, IRS2, JAK1, HM13, IFNB1, TYK2, STAT5A, JAK3, STAT6, STAT1, JAK2, STAT4
